# Macrophage-stimulating protein receptor (gene MST1R, UniProt Q04912, HMDBP01157, locus 3p21.3); also called CD136 antigen, CDw136, MSP receptor, Macrophage-stimulating protein receptor alpha chain, Macrophage-stimulating protein receptor beta chain, Protein-tyrosine kinase 8, p185-Ron

Organism: Homo sapiens
Type: enzyme
EC: 2.7.10.1
Location: Membrane; Single-pass type I membrane protein
General function: Involved in receptor activity
Specific function: Receptor for macrophage stimulating protein (MSP). Has a tyrosine-protein kinase activity
Domains: Pkinase_Tyr (PF07714), PSI (PF01437), Sema (PF01403), TIG (PF01833)

## Associated metabolites
Adenosine triphosphate; ADP

## Gene Ontology
Component: membrane; cell part; membrane part; intrinsic to membrane; integral to membrane
Function: receptor activity; protein kinase activity; protein tyrosine kinase activity; transmembrane receptor protein tyrosine kinase activity; signal transducer activity; kinase activity; nucleoside binding; transferase activity, transferring phosphorus-containing groups; purine nucleoside binding; transferase activity; adenyl nucleotide binding; catalytic activity; binding; adenyl ribonucleotide binding; atp binding; protein binding; molecular transducer activity
Process: multicellular organismal development; transmembrane receptor protein tyrosine kinase signaling pathway; enzyme linked receptor protein signaling pathway; metabolic process; protein amino acid phosphorylation; multicellular organismal process; phosphorylation; cell surface receptor linked signaling pathway; signaling pathway; signaling; phosphate metabolic process; phosphorus metabolic process; cellular metabolic process

## References
PMID 16641997, PMID 17344846, PMID 18593464, PMID 8386824, PMID 8816464, PMID 7939629, PMID 12676986, PMID 15184888